lipopolysaccharide, E coli O55-B5 (part 8 of 12)
Mus musculus, Comparative Toxicogenomics Database, MeSH C482199

- [lipopolysaccharide, E coli O55-B5 co-treated with Cannabidiol] results in increased expression of RSAD2 mRNA (PMID 30742662)
- [lipopolysaccharide, E coli O55-B5 co-treated with Dronabinol] results in decreased expression of RSAD2 mRNA (PMID 30742662)
- [trovafloxacin co-treated with lipopolysaccharide, E coli O55-B5] results in increased expression of S100A11 mRNA (PMID 18930950)
- [lipopolysaccharide, E coli O55-B5 co-treated with Particulate Matter] results in increased expression of S100A8 mRNA (PMID 15522845)
- [lipopolysaccharide, E coli O55-B5 co-treated with Vehicle Emissions] results in increased expression of S100A8 mRNA (PMID 15522845)
- [lipopolysaccharide, E coli O55-B5 co-treated with Particulate Matter] results in increased expression of S100A9 mRNA (PMID 15522845)
- [lipopolysaccharide, E coli O55-B5 co-treated with Vehicle Emissions] results in increased expression of S100A9 mRNA (PMID 15522845)
- Particulate Matter promotes the reaction [lipopolysaccharide, E coli O55-B5 results in increased expression of S100A9 mRNA] (PMID 15522845)
- Vehicle Emissions promotes the reaction [lipopolysaccharide, E coli O55-B5 results in increased expression of S100A9 mRNA] (PMID 15522845)
- [lipopolysaccharide, E coli O55-B5 co-treated with Particulate Matter] results in increased expression of SAA3 mRNA (PMID 15522845)
- [lipopolysaccharide, E coli O55-B5 co-treated with Vehicle Emissions] results in increased expression of SAA3 mRNA (PMID 15522845)
- Acetylcysteine inhibits the reaction [Drugs, Chinese Herbal inhibits the reaction [lipopolysaccharide, E coli O55-B5 results in increased expression of SELE protein]] (PMID 19642688)
- Drugs, Chinese Herbal inhibits the reaction [lipopolysaccharide, E coli O55-B5 results in increased expression of SELE protein] (PMID 19642688)
- [trovafloxacin co-treated with lipopolysaccharide, E coli O55-B5] results in increased expression of SELE mRNA (PMID 18930950)
- [lipopolysaccharide, E coli O55-B5 co-treated with Particulate Matter] results in increased expression of SEMA4G mRNA (PMID 15522845)
- [lipopolysaccharide, E coli O55-B5 co-treated with Vehicle Emissions] results in increased expression of SEMA4G mRNA (PMID 15522845)
- [trovafloxacin co-treated with lipopolysaccharide, E coli O55-B5] results in decreased expression of SENP2 mRNA (PMID 18930950)
- [trovafloxacin co-treated with lipopolysaccharide, E coli O55-B5] results in increased expression of SERPINA3 mRNA (PMID 18930950)
- [lipopolysaccharide, E coli O55-B5 co-treated with Particulate Matter] results in increased expression of SERPINA3M mRNA (PMID 15522845)
- [lipopolysaccharide, E coli O55-B5 co-treated with Vehicle Emissions] results in increased expression of SERPINA3M mRNA (PMID 15522845)
- [lipopolysaccharide, E coli O55-B5 co-treated with Particulate Matter] results in increased expression of SERPINA3N mRNA (PMID 15522845)
- [lipopolysaccharide, E coli O55-B5 co-treated with Vehicle Emissions] results in increased expression of SERPINA3N mRNA (PMID 15522845)
- [trovafloxacin co-treated with lipopolysaccharide, E coli O55-B5] results in increased expression of SERPINE1 mRNA (PMID 18930950)
- [trovafloxacin co-treated with lipopolysaccharide, E coli O55-B5] results in increased expression of SKIL mRNA (PMID 18930950)
- [trovafloxacin co-treated with lipopolysaccharide, E coli O55-B5] results in increased expression of SLC11A2 mRNA (PMID 18930950)
- [trovafloxacin co-treated with lipopolysaccharide, E coli O55-B5] results in decreased expression of SLC17A3 mRNA (PMID 18930950)
- 2-amino-3-(4'-N,N-bis(2-chloroethyl)amino)phenylpropionic acid N-oxide inhibits the reaction [[Formaldehyde co-treated with lipopolysaccharide, E coli O55-B5] results in increased expression of SLC2A1 protein] (PMID 37105513)
- [Formaldehyde co-treated with lipopolysaccharide, E coli O55-B5] results in increased expression of SLC2A1 protein (PMID 37105513)
- [lipopolysaccharide, E coli O55-B5 co-treated with Cannabidiol] results in increased expression of SLC30A1 mRNA (PMID 30742662)
- [lipopolysaccharide, E coli O55-B5 co-treated with Dronabinol] results in increased expression of SLC30A1 mRNA (PMID 30742662)
- [trovafloxacin co-treated with lipopolysaccharide, E coli O55-B5] results in increased expression of SLC39A14 mRNA (PMID 18930950)
- nuciferine inhibits the reaction [lipopolysaccharide, E coli O55-B5 results in decreased expression of SLC40A1 protein] (PMID 37734199)
- [lipopolysaccharide, E coli O55-B5 co-treated with Cannabidiol] results in increased expression of SLC7A11 mRNA (PMID 30742662)
- nuciferine inhibits the reaction [lipopolysaccharide, E coli O55-B5 results in decreased expression of SLC7A11 protein] (PMID 37734199)
- tempol inhibits the reaction [lipopolysaccharide, E coli O55-B5 results in decreased expression of SLC7A11 protein] (PMID 38454815)
- [trovafloxacin co-treated with lipopolysaccharide, E coli O55-B5] results in increased expression of SLC7A2 mRNA (PMID 18930950)
- [trovafloxacin co-treated with lipopolysaccharide, E coli O55-B5] results in decreased expression of SLCO1B3 mRNA (PMID 18930950)
- [lipopolysaccharide, E coli O55-B5 co-treated with Particulate Matter] results in increased expression of SLFN4 mRNA (PMID 15522845)
- [lipopolysaccharide, E coli O55-B5 co-treated with Vehicle Emissions] results in increased expression of SLFN4 mRNA (PMID 15522845)
- MW167 inhibits the reaction [lipopolysaccharide, E coli O55-B5 results in increased expression of SLFN4 mRNA] (PMID 37671635)
- [trovafloxacin co-treated with lipopolysaccharide, E coli O55-B5] results in decreased expression of SMARCD2 mRNA (PMID 18930950)
- [trovafloxacin co-treated with lipopolysaccharide, E coli O55-B5] results in increased expression of SMNDC1 mRNA (PMID 18930950)
- Decitabine inhibits the reaction [lipopolysaccharide, E coli O55-B5 affects the methylation of SOCS1 promoter] (PMID 24440346)
- Folic Acid inhibits the reaction [lipopolysaccharide, E coli O55-B5 results in decreased expression of SOCS1 mRNA] (PMID 27738387)
- Folic Acid inhibits the reaction [lipopolysaccharide, E coli O55-B5 results in decreased expression of SOCS1 protein] (PMID 27738387)
- [trovafloxacin co-treated with lipopolysaccharide, E coli O55-B5] results in increased expression of SOCS2 mRNA (PMID 18930950)
- Cannabidiol inhibits the reaction [lipopolysaccharide, E coli O55-B5 results in increased expression of SOCS3 mRNA] (PMID 19910459)
- Folic Acid inhibits the reaction [lipopolysaccharide, E coli O55-B5 results in decreased expression of SOCS3 mRNA] (PMID 27738387)
- Folic Acid inhibits the reaction [lipopolysaccharide, E coli O55-B5 results in decreased expression of SOCS3 protein] (PMID 27738387)
- [trovafloxacin co-treated with lipopolysaccharide, E coli O55-B5] results in increased expression of SOCS3 mRNA (PMID 18930950)
- leonurine inhibits the reaction [lipopolysaccharide, E coli O55-B5 results in decreased expression of SOD2 protein] (PMID 31005592)
- [lipopolysaccharide, E coli O55-B5 co-treated with Particulate Matter] results in increased expression of SOD2 mRNA (PMID 15522845)
- [lipopolysaccharide, E coli O55-B5 co-treated with Vehicle Emissions] results in increased expression of SOD2 mRNA (PMID 15522845)
- [trovafloxacin co-treated with lipopolysaccharide, E coli O55-B5] results in increased expression of SOD2 mRNA (PMID 18930950)
- [lipopolysaccharide, E coli O55-B5 co-treated with Benzo(a)pyrene] affects the expression of SOD3 mRNA (PMID 28987381)
- hesperetin inhibits the reaction [lipopolysaccharide, E coli O55-B5 results in decreased expression of SOX18 protein] (PMID 32762101)
- [trovafloxacin co-treated with lipopolysaccharide, E coli O55-B5] results in increased expression of SPRED2 mRNA (PMID 18930950)
- 3-methyladenine inhibits the reaction [jujuboside A promotes the reaction [lipopolysaccharide, E coli O55-B5 results in decreased expression of SQSTM1 protein]] (PMID 36502962)
- Arsenic Trioxide affects the reaction [lipopolysaccharide, E coli O55-B5 affects the expression of SQSTM1 protein] (PMID 33462182)
- jujuboside A promotes the reaction [lipopolysaccharide, E coli O55-B5 results in decreased expression of SQSTM1 protein] (PMID 36502962)
- [trovafloxacin co-treated with lipopolysaccharide, E coli O55-B5] results in decreased expression of SRSF1 mRNA (PMID 18930950)
- [trovafloxacin co-treated with lipopolysaccharide, E coli O55-B5] results in increased expression of SRSF2 mRNA (PMID 18930950)
- [trovafloxacin co-treated with lipopolysaccharide, E coli O55-B5] results in increased expression of SRSF4 mRNA (PMID 18930950)
- [trovafloxacin co-treated with lipopolysaccharide, E coli O55-B5] results in decreased expression of SRSF5 mRNA (PMID 18930950)
- [trovafloxacin co-treated with lipopolysaccharide, E coli O55-B5] results in decreased expression of STAG2 mRNA (PMID 18930950)
- [trovafloxacin co-treated with lipopolysaccharide, E coli O55-B5] results in decreased expression of STARD5 mRNA (PMID 18930950)
- Cannabinol inhibits the reaction [lipopolysaccharide, E coli O55-B5 results in increased phosphorylation of and results in increased activity of STAT1 protein] (PMID 19910459)
- Dronabinol inhibits the reaction [lipopolysaccharide, E coli O55-B5 results in increased phosphorylation of and results in increased activity of STAT1 protein] (PMID 19910459)
- lipopolysaccharide, E coli O55-B5 results in increased phosphorylation of and results in increased activity of STAT1 protein (PMID 19910459)
- Resveratrol inhibits the reaction [lipopolysaccharide, E coli O55-B5 results in increased phosphorylation of STAT1 protein] (PMID 25651848)
- beraprost inhibits the reaction [[Galactosamine co-treated with lipopolysaccharide, E coli O55-B5] results in increased phosphorylation of STAT3 protein] (PMID 28887131)
- Cannabidiol inhibits the reaction [lipopolysaccharide, E coli O55-B5 results in increased phosphorylation of and results in increased activity of STAT3 protein] (PMID 19910459)
- Decitabine inhibits the reaction [lipopolysaccharide, E coli O55-B5 results in increased phosphorylation of STAT3 protein] (PMID 24440346)
- [Galactosamine co-treated with lipopolysaccharide, E coli O55-B5] results in increased phosphorylation of STAT3 protein (PMID 28887131)
- lipopolysaccharide, E coli O55-B5 results in decreased expression of and results in decreased phosphorylation of STAT3 protein (PMID 37671635)
- lipopolysaccharide, E coli O55-B5 results in increased expression of and results in increased phosphorylation of STAT3 protein (PMID 34780724)
- lipopolysaccharide, E coli O55-B5 results in increased phosphorylation of and results in increased activity of STAT3 protein (PMID 19910459)
- MW167 inhibits the reaction [lipopolysaccharide, E coli O55-B5 results in decreased expression of and results in decreased phosphorylation of STAT3 protein] (PMID 37671635)
- nimbolide inhibits the reaction [lipopolysaccharide, E coli O55-B5 results in increased phosphorylation of STAT3 protein] (PMID 34780724)
- ONO 1301 inhibits the reaction [[Galactosamine co-treated with lipopolysaccharide, E coli O55-B5] results in increased phosphorylation of STAT3 protein] (PMID 28887131)
- Resveratrol inhibits the reaction [lipopolysaccharide, E coli O55-B5 results in increased phosphorylation of STAT3 protein] (PMID 25651848)
- [trovafloxacin co-treated with lipopolysaccharide, E coli O55-B5] results in increased expression of STAT3 mRNA (PMID 18930950)
- [trovafloxacin co-treated with lipopolysaccharide, E coli O55-B5] results in decreased expression of STBD1 mRNA (PMID 18930950)
- [lipopolysaccharide, E coli O55-B5 co-treated with Benzo(a)pyrene] affects the expression of SULT1A1 mRNA (PMID 28987381)
- [trovafloxacin co-treated with lipopolysaccharide, E coli O55-B5] results in decreased expression of SUMO2 mRNA (PMID 18930950)
- [trovafloxacin co-treated with lipopolysaccharide, E coli O55-B5] results in increased expression of SYNCRIP mRNA (PMID 18930950)
- [trovafloxacin co-treated with lipopolysaccharide, E coli O55-B5] results in increased expression of TAT mRNA (PMID 18930950)
- TDO2 gene mutant form results in increased susceptibility to lipopolysaccharide, E coli O55-B5 (PMID 24930766)
- TLR4 gene mutant form inhibits the reaction [lipopolysaccharide, E coli O55-B5 results in increased expression of TDO2 mRNA] (PMID 24930766)
- [lipopolysaccharide, E coli O55-B5 co-treated with Resveratrol] results in increased expression of TFAM mRNA (PMID 24041027)
- tin protoporphyrin IX inhibits the reaction [[lipopolysaccharide, E coli O55-B5 co-treated with Resveratrol] results in increased expression of TFAM mRNA] (PMID 24041027)
- [trovafloxacin co-treated with lipopolysaccharide, E coli O55-B5] results in decreased expression of TFG mRNA (PMID 18930950)
- nuciferine inhibits the reaction [lipopolysaccharide, E coli O55-B5 results in increased expression of TFRC protein] (PMID 37734199)
- [trovafloxacin co-treated with lipopolysaccharide, E coli O55-B5] results in increased expression of TGIF1 mRNA (PMID 18930950)
- [lipopolysaccharide, E coli O55-B5 co-treated with Cannabidiol] results in decreased expression of TGIF2 mRNA (PMID 30742662)
- [trovafloxacin co-treated with lipopolysaccharide, E coli O55-B5] results in increased expression of TGM2 mRNA (PMID 18930950)
- [lipopolysaccharide, E coli O55-B5 co-treated with Particulate Matter] results in increased expression of TGTP1 mRNA (PMID 15522845)
- [lipopolysaccharide, E coli O55-B5 co-treated with Vehicle Emissions] results in increased expression of TGTP1 mRNA (PMID 15522845)
- [trovafloxacin co-treated with lipopolysaccharide, E coli O55-B5] results in increased expression of THBS1 mRNA (PMID 18930950)
- [trovafloxacin co-treated with lipopolysaccharide, E coli O55-B5] results in increased expression of THRAP3 mRNA (PMID 18930950)
- Kynurenic Acid inhibits the reaction [lipopolysaccharide, E coli O55-B5 results in decreased expression of TJP1 protein] (PMID 35123988)
- [lipopolysaccharide, E coli O55-B5 co-treated with Ethanol] results in decreased expression of TJP1 protein (PMID 33516661)
- Particulate Matter analog promotes the reaction [lipopolysaccharide, E coli O55-B5 results in increased expression of TLR2 mRNA] (PMID 12832678)
- Vehicle Emissions analog promotes the reaction [lipopolysaccharide, E coli O55-B5 results in increased expression of TLR2 mRNA] (PMID 12832678)
- 3-(5-(4-(cyclopentyloxy)-2-hydroxybenzoyl)-2-((3-hydroxy-1,2-benzisoxazol-6-yl)methoxy)phenyl)propionic acid affects the reaction [4-hydroxybenzoic acid affects the reaction [lipopolysaccharide, E coli O55-B5 affects the expression of TLR4 mRNA]] (PMID 39389441)
- 3-(5-(4-(cyclopentyloxy)-2-hydroxybenzoyl)-2-((3-hydroxy-1,2-benzisoxazol-6-yl)methoxy)phenyl)propionic acid affects the reaction [lipopolysaccharide, E coli O55-B5 affects the expression of TLR4 mRNA] (PMID 39389441)
- 4-hydroxybenzoic acid affects the reaction [lipopolysaccharide, E coli O55-B5 affects the expression of TLR4 mRNA] (PMID 39389441)
- 6-methoxyflavone inhibits the reaction [lipopolysaccharide, E coli O55-B5 results in increased expression of TLR4 protein] (PMID 35272244)
- Acetylcysteine inhibits the reaction [lipopolysaccharide, E coli O55-B5 results in increased expression of TLR4 mRNA] (PMID 37369159)
- fuzheng huayu inhibits the reaction [[lipopolysaccharide, E coli O55-B5 co-treated with Adenosine Triphosphate] results in increased expression of TLR4 protein] (PMID 37544346)
- geraniol inhibits the reaction [lipopolysaccharide, E coli O55-B5 results in increased expression of TLR4 mRNA] (PMID 29050341)
- geraniol inhibits the reaction [lipopolysaccharide, E coli O55-B5 results in increased expression of TLR4 protein] (PMID 29050341)
- [lipopolysaccharide, E coli O55-B5 co-treated with Adenosine Triphosphate] results in increased expression of TLR4 protein (PMID 37544346)
- [Particulate Matter analog co-treated with lipopolysaccharide, E coli O55-B5] results in increased expression of TLR4 mRNA (PMID 12832678)
- S-allylmercapto-N-acetylcysteine inhibits the reaction [lipopolysaccharide, E coli O55-B5 results in increased expression of TLR4 mRNA] (PMID 37369159)
- [Vehicle Emissions analog co-treated with lipopolysaccharide, E coli O55-B5] results in increased expression of TLR4 mRNA (PMID 12832678)
- MW167 inhibits the reaction [lipopolysaccharide, E coli O55-B5 results in increased expression of TLR6 mRNA] (PMID 37671635)
- [lipopolysaccharide, E coli O55-B5 co-treated with Particulate Matter] results in increased expression of TMEM252 mRNA (PMID 15522845)
- [lipopolysaccharide, E coli O55-B5 co-treated with Vehicle Emissions] results in increased expression of TMEM252 mRNA (PMID 15522845)
- 1,1-dimethylbutyl-1-deoxy-Delta(9)-THC inhibits the reaction [lipopolysaccharide, E coli O55-B5 results in increased secretion of TNF protein] (PMID 30620895)
- 1-(2-(1-adamantyl)ethyl)-1-pentyl-3-(3-(4-pyridyl)propyl)urea inhibits the reaction [lipopolysaccharide, E coli O55-B5 results in increased expression of TNF protein] (PMID 19878665)
- 1,2-dibromo-4-(1,2-dibromoethyl)cyclohexane inhibits the reaction [lipopolysaccharide, E coli O55-B5 results in increased expression of TNF mRNA] (PMID 31696622)
- 1,7-dimethylxanthine inhibits the reaction [lipopolysaccharide, E coli O55-B5 results in increased expression of TNF mRNA] (PMID 19962977)
- 2-(1-carboxy-2-(3-(3,5-dichlorobenzyl)-3H-imidazol-4-yl)ethylamino)-4-methylpentanoic acid inhibits the reaction [lipoxin A4 inhibits the reaction [lipopolysaccharide, E coli O55-B5 results in increased expression of TNF protein]] (PMID 29969931)
- 2-chloro-5-nitrobenzanilide affects the reaction [caryophyllene inhibits the reaction [lipopolysaccharide, E coli O55-B5 results in increased secretion of TNF protein]] (PMID 30620895)
- 2-chloro-5-nitrobenzanilide inhibits the reaction [geraniol inhibits the reaction [[lipopolysaccharide, E coli O55-B5 co-treated with Galactosamine] results in increased expression of TNF protein]] (PMID 30550845)
- 2-chloro-5-nitrobenzanilide inhibits the reaction [ligustilide inhibits the reaction [lipopolysaccharide, E coli O55-B5 results in increased expression of TNF mRNA]] (PMID 33130971)
- 2-chloro-5-nitrobenzanilide inhibits the reaction [ligustilide inhibits the reaction [lipopolysaccharide, E coli O55-B5 results in increased secretion of TNF protein]] (PMID 33130971)
- 2-chloro-5-nitrobenzanilide inhibits the reaction [nuciferine inhibits the reaction [lipopolysaccharide, E coli O55-B5 results in increased secretion of TNF protein]] (PMID 30056259)
- 2''-galloylhyperin inhibits the reaction [lipopolysaccharide, E coli O55-B5 results in increased expression of TNF protein] (PMID 30849337)
- 3,5-dibromo-4-(3,4-dimethoxyphenyl)-1H-pyrrole-2-carboxylic acid ethyl ester analog inhibits the reaction [lipopolysaccharide, E coli O55-B5 results in increased expression of TNF mRNA] (PMID 29247640)
- 3,5-dibromo-4-(3,4-dimethoxyphenyl)-1H-pyrrole-2-carboxylic acid ethyl ester analog inhibits the reaction [lipopolysaccharide, E coli O55-B5 results in increased secretion of TNF protein] (PMID 29247640)
- 3,5-dibromo-4-(3,4-dimethoxyphenyl)-1H-pyrrole-2-carboxylic acid ethyl ester inhibits the reaction [lipopolysaccharide, E coli O55-B5 results in increased expression of TNF mRNA] (PMID 26790578)
- 3,5-dibromo-4-(3,4-dimethoxyphenyl)-1H-pyrrole-2-carboxylic acid ethyl ester inhibits the reaction [lipopolysaccharide, E coli O55-B5 results in increased secretion of TNF protein] (PMID 26790578)
- 3-Hydroxybutyric Acid promotes the reaction [[lipopolysaccharide, E coli O55-B5 co-treated with Galactosamine] results in increased expression of TNF protein] (PMID 31332890)
- 3-oxo-29-noroleana-1,9(11),12-trien-2,20-dicarbonitrile inhibits the reaction [lipopolysaccharide, E coli O55-B5 results in increased expression of TNF mRNA] (PMID 23373965)
- 4-hydroxybenzoic acid affects the reaction [lipopolysaccharide, E coli O55-B5 affects the expression of TNF mRNA] (PMID 39389441)
- (5-formylfuran-2-yl)methyl 4-hydroxy-2-methylenebutanoate inhibits the reaction [lipopolysaccharide, E coli O55-B5 results in increased expression of TNF protein] (PMID 24021941)
- 6-methoxyflavone inhibits the reaction [lipopolysaccharide, E coli O55-B5 results in increased secretion of TNF protein] (PMID 35272244)
- 7-Ala-angiotensin (1-7) inhibits the reaction [lipoxin A4 inhibits the reaction [lipopolysaccharide, E coli O55-B5 results in increased expression of TNF protein]] (PMID 29969931)
- 9,10-dihydro-2,5-dimethoxyphenanthrene-1,7-diol inhibits the reaction [lipopolysaccharide, E coli O55-B5 results in increased expression of TNF protein] (PMID 20590609)
- 9,10-dihydro-2,5-dimethoxyphenanthrene-1,7-diol inhibits the reaction [lipopolysaccharide, E coli O55-B5 results in increased secretion of TNF protein] (PMID 20590609)
- [Adenosine Triphosphate co-treated with lipopolysaccharide, E coli O55-B5] results in increased expression of TNF mRNA (PMID 33524445)
- [Alendronate co-treated with Lovastatin co-treated with lipopolysaccharide, E coli O55-B5] results in increased secretion of TNF protein (PMID 21430599)
- asperuloside inhibits the reaction [lipopolysaccharide, E coli O55-B5 results in increased expression of TNF mRNA] (PMID 33974900)
- asperuloside inhibits the reaction [lipopolysaccharide, E coli O55-B5 results in increased expression of TNF protein] (PMID 33974900)
- benzyloxycarbonylleucyl-leucyl-leucine aldehyde inhibits the reaction [lipopolysaccharide, E coli O55-B5 results in increased secretion of TNF protein] (PMID 28134560)
- beraprost inhibits the reaction [[Galactosamine co-treated with lipopolysaccharide, E coli O55-B5] results in increased expression of TNF mRNA] (PMID 28887131)
- bifenthrin inhibits the reaction [lipopolysaccharide, E coli O55-B5 results in increased expression of TNF mRNA] (PMID 27916261)
- bisphenol A diglycidyl ether affects the reaction [[cobaltous chloride co-treated with lipopolysaccharide, E coli O55-B5 co-treated with Phloretin] results in increased expression of TNF mRNA] (PMID 32408695)
- Bortezomib inhibits the reaction [lipopolysaccharide, E coli O55-B5 results in increased secretion of TNF protein] (PMID 28134560)
- butyloxycarbonyl-phenylalanyl-leucyl-phenylalanyl-leucyl-phenylalanine inhibits the reaction [lipoxin A4 inhibits the reaction [lipopolysaccharide, E coli O55-B5 results in increased expression of TNF protein]] (PMID 29969931)
- Capsaicin inhibits the reaction [lipopolysaccharide, E coli O55-B5 results in increased expression of TNF protein] (PMID 19878665)
- Carbonyl Cyanide m-Chlorophenyl Hydrazone inhibits the reaction [[Adenosine Triphosphate co-treated with lipopolysaccharide, E coli O55-B5] results in increased expression of TNF mRNA] (PMID 33524445)
- caryophyllene inhibits the reaction [lipopolysaccharide, E coli O55-B5 results in increased secretion of TNF protein] (PMID 30620895)
- Catechin inhibits the reaction [lipopolysaccharide, E coli O55-B5 results in increased expression of TNF mRNA] (PMID 30453148)
- Catechin inhibits the reaction [lipopolysaccharide, E coli O55-B5 results in increased expression of TNF protein] (PMID 30453148)
- chelerythrine inhibits the reaction [lead acetate promotes the reaction [lipopolysaccharide, E coli O55-B5 results in increased expression of TNF protein]] (PMID 16581537)
- Chloroquine inhibits the reaction [lipopolysaccharide, E coli O55-B5 results in increased expression of TNF mRNA] (PMID 28134560)
- Chloroquine inhibits the reaction [lipopolysaccharide, E coli O55-B5 results in increased secretion of TNF protein] (PMID 28134560)
- [cobaltous chloride co-treated with lipopolysaccharide, E coli O55-B5 co-treated with Phloretin] results in increased expression of TNF mRNA (PMID 32408695)
- corynoline inhibits the reaction [lipopolysaccharide, E coli O55-B5 results in increased expression of TNF protein] (PMID 34477289)
- Decitabine inhibits the reaction [lipopolysaccharide, E coli O55-B5 results in increased expression of TNF mRNA] (PMID 24440346)
- Decitabine inhibits the reaction [lipopolysaccharide, E coli O55-B5 results in increased expression of TNF protein] (PMID 24440346)
- Dexamethasone inhibits the reaction [lipopolysaccharide, E coli O55-B5 results in increased expression of TNF protein] (PMID 30849337)
- Flavonoids inhibits the reaction [lipopolysaccharide, E coli O55-B5 results in increased expression of TNF mRNA] (PMID 36958387)
- Folic Acid inhibits the reaction [lipopolysaccharide, E coli O55-B5 results in increased expression of TNF mRNA] (PMID 27738387)
- Folic Acid inhibits the reaction [lipopolysaccharide, E coli O55-B5 results in increased secretion of TNF protein] (PMID 27738387)
- fuzheng huayu inhibits the reaction [[lipopolysaccharide, E coli O55-B5 co-treated with Adenosine Triphosphate] results in increased expression of TNF mRNA] (PMID 37544346)
- fuzheng huayu inhibits the reaction [[lipopolysaccharide, E coli O55-B5 co-treated with Adenosine Triphosphate] results in increased secretion of TNF protein] (PMID 37544346)
- gadolinium chloride inhibits the reaction [lead acetate promotes the reaction [lipopolysaccharide, E coli O55-B5 results in increased expression of TNF protein]] (PMID 16581537)
- [Galactosamine co-treated with lipopolysaccharide, E coli O55-B5] results in increased expression of TNF mRNA (PMID 28887131)
- genipin inhibits the reaction [lipopolysaccharide, E coli O55-B5 results in increased expression of TNF protein] (PMID 27262946)
- Geraniin inhibits the reaction [lipopolysaccharide, E coli O55-B5 results in increased secretion of TNF protein] (PMID 27181634)
- geraniol inhibits the reaction [[Alendronate co-treated with Lovastatin co-treated with lipopolysaccharide, E coli O55-B5] results in increased secretion of TNF protein] (PMID 21430599)
- geraniol inhibits the reaction [[lipopolysaccharide, E coli O55-B5 co-treated with Galactosamine] results in increased expression of TNF protein] (PMID 30550845)
- geraniol inhibits the reaction [lipopolysaccharide, E coli O55-B5 results in increased expression of TNF mRNA] (PMID 29050341)
- geraniol inhibits the reaction [lipopolysaccharide, E coli O55-B5 results in increased expression of TNF protein] (PMID 29050341)
- geraniol promotes the reaction [lonafarnib inhibits the reaction [[Alendronate co-treated with Lovastatin co-treated with lipopolysaccharide, E coli O55-B5] results in increased secretion of TNF protein]] (PMID 21430599)
- geraniol promotes the reaction [manumycin inhibits the reaction [[Alendronate co-treated with Lovastatin co-treated with lipopolysaccharide, E coli O55-B5] results in increased secretion of TNF protein]] (PMID 21430599)
- geraniol promotes the reaction [tipifarnib inhibits the reaction [[Alendronate co-treated with Lovastatin co-treated with lipopolysaccharide, E coli O55-B5] results in increased secretion of TNF protein]] (PMID 21430599)
- GW 506033X inhibits the reaction [lipopolysaccharide, E coli O55-B5 results in increased expression of TNF protein] (PMID 28511573)
- hesperetin inhibits the reaction [lipopolysaccharide, E coli O55-B5 results in increased expression of TNF protein] (PMID 32762101)
- Imipramine affects the reaction [caryophyllene inhibits the reaction [lipopolysaccharide, E coli O55-B5 results in increased secretion of TNF protein]] (PMID 30620895)
- Imipramine inhibits the reaction [lipopolysaccharide, E coli O55-B5 results in increased secretion of TNF protein] (PMID 30620895)
- iodopravadoline inhibits the reaction [caryophyllene inhibits the reaction [lipopolysaccharide, E coli O55-B5 results in increased secretion of TNF protein]] (PMID 30620895)
- jujuboside A inhibits the reaction [lipopolysaccharide, E coli O55-B5 results in increased expression of TNF mRNA] (PMID 36502962)
- jujuboside A inhibits the reaction [lipopolysaccharide, E coli O55-B5 results in increased expression of TNF protein] (PMID 36502962)
- Kynurenic Acid inhibits the reaction [lipopolysaccharide, E coli O55-B5 results in increased expression of TNF protein] (PMID 35123988)
